ENPP3 is a cGAMP hydrolase involved in regulation of STING-mediated immune response (Human)
Organism: Homo sapiens
Type: Gene Ontology causal activity model

Activities in causal order:
1. cyclic-GMP-AMP hydrolase activity, enabled by ENPP3 [PMID 38749434]
   input: 2'-3'-cGAMP(2-) [PMID 38749434]
   part of: negative regulation of cGAS/STING signaling pathway [PMID 38749434]
   indirectly negatively regulates (-) step 2 (STING1 signaling adaptor activity) [PMID 38749434]

2. signaling adaptor activity, enabled by STING1 [PMID 25636800]
   occurs in: endoplasmic reticulum membrane [PMID 30842659]
   part of: cGAS/STING signaling pathway [PMID 30842659, PMID 30842662]

Gene products: ENPP3, STING1